hypothetical protein (PA3241)

Organism: Pseudomonas aeruginosa PAO1
Location: Unknown
General function: metabolic process, lipid metabolic process

Gene Ontology:
Process: metabolic process; lipid metabolic process